Olfr883 (MGI:MGI:3030717)
Organism: Mus musculus
Type: Gene Ontology causal activity model

Annotated activities:
- Or8b36 acts causally upstream of or within sensory perception of smell [PMID 14611657]
- Or8b36 acts causally upstream of or within G protein-coupled receptor signaling pathway [PMID 14611657]
- Or8b36 has olfactory receptor activity [PMID 14611657]
Other statements:
- Or8b36 (located in membrane) [PMID 14611657]